Pathway figure: Genome mining of novel rubiginones from Streptomyces sp. CB02414 and characterization of the post-PKS modification steps in rubiginone biosynthesis
Paper: Genome mining of novel rubiginones from Streptomyces sp. CB02414 and characterization of the post-PKS modification steps in rubiginone biosynthesis. Jingyan Zhang, et al. Microb Cell Fact. 2021;20:192. PMC8487521, F7

Caption: Proposed biosynthetic pathway for the rubiginones in Streptomyces sp. CB02414
